# TSPYL6
Organism: Homo sapiens
Identifier: Q8N831
Protein name: Testis-specific Y-encoded-like protein 6

Regulation collected from pathway and interaction resources:
- Binding partners, no direction known: MAGEA6 [HuRI, IntAct; PMID 32296183]

Intercellular roles and location: intracellular